phthalazinol
Rattus norvegicus, Comparative Toxicogenomics Database, MeSH C011329

Effects on cell and tissue processes:
- phthalazinol promotes the reaction [Epinephrine results in increased lipid catabolic process], in Adipose Tissue (PMID 6249948)
- phthalazinol results in increased lipid catabolic process, in Adipose Tissue (PMID 6249948)
